MNXR117861: RXN-13020.c

Reaction: CO2 + (E)-5-(methylsulfanyl)pentanal oxime + H2O = H(+) + N,N-dihydroxy-L-dihomomethionine
Mass and charge balanced.
EC numbers: 1.14.13.-

The same reaction in each source database:
- MetaCyc RXN-13020: N,N-dihydroxy-L-dihomomethionine + H+ = (E)-5-(methylsulfanyl)pentanal oxime + H2O + CO2
- Rhea 25706: N,N-dihydroxy-L-dihomomethionine + H(+) = (E)-5-(methylsulfanyl)pentanal oxime + CO2 + H2O
- ModelSEED rxn23321 (RXN-13020.c): H+ + N,N-dihydroxydihomomethionine = H2O + CO2 + 5-Methylthiopentanaldoxime
